MNXR197039: beta-fructofuranosidase

Reaction: sucrose (MNXM1104180) + keto-D-fructose (MNXM1363863) = 1(F)-beta-D-fructosylsucrose (MNXM6568) + H2O (WATER)
Mass and charge balanced.
Compounds:
- sucrose (MNXM1104180; chebi:17992), C12H22O11, charge 0, SMILES OC[C@H]1O[C@@](CO)(O[C@H]2O[C@H](CO)[C@@H](O)[C@H](O)[C@H]2O)[C@@H](O)[C@@H]1O
- keto-D-fructose (MNXM1363863; chebi:48095), C6H12O6, charge 0, SMILES O=C(CO)[C@@H](O)[C@H](O)[C@H](O)CO
- 1(F)-beta-D-fructosylsucrose (MNXM6568; chebi:16885), C18H32O16, charge 0, SMILES OC[C@H]1O[C@@](CO)(OC[C@@]2(O[C@H]3O[C@H](CO)[C@@H](O)[C@H](O)[C@H]3O)O[C@H](CO)[C@@H](O)[C@@H]2O)[C@@H](O)[C@@H]1O
- H2O (WATER; mnx:WATER), H2O, charge 0, SMILES [H]O[H]
EC numbers: 3.2.1.26 (beta-fructofuranosidase)

The same reaction in each source database:
- SABIO-RK 15552: H2O + 1-Kestose = Sucrose + D-Fructose
